Organism: Homo sapiens

Ligands in cell-cell communication lists:
1. Carbon monoxide: listed by MEBOCOST, MetaLinksDB; metabolite enzyme; metabolite activation
2. Nitric oxide: listed by MEBOCOST, MetaLinksDB; metabolite enzyme; metabolite activation; metabolite binding; score 952
3. Adenosine triphosphate: listed by MetaLinksDB; metabolite binding; score 450
4. CO (made or released through HMOX1+HMOX2): listed by NeuronChatDB; Gas
5. Calcium: listed by MetaLinksDB; metabolite binding; score 450
6. Chloride ion: listed by MetaLinksDB; metabolite binding; score 450
7. Cyclic GMP: listed by MetaLinksDB; metabolite activation; score 941
8. Glycerol: listed by MetaLinksDB; metabolite binding; score 907; score 900
9. Guanosine triphosphate: listed by MetaLinksDB; metabolite activation; score 943
10. NO (made or released through NOS1+NOS2+NOS3): listed by NeuronChatDB; Gas
11. Oleic acid: listed by MetaLinksDB; metabolite binding; score 555
12. Polyethylene glycol: listed by MetaLinksDB; metabolite binding; score 800
13. Sulfate: listed by MetaLinksDB; metabolite binding; score 563

Receptor: GUCY1B1
Protein name: Guanylate cyclase soluble subunit beta-1